chalcone isomerase
Rhea reaction RHEA:79891

Enzyme classification: EC 5.5.1.6, chalcone isomerase
Equation: 2',4,4',6'-tetrahydroxychalcone = (2S)-naringenin
Left side:
- 2',4,4',6'-tetrahydroxychalcone: CHEBI:15413; formula C15H12O5, charge 0; SMILES O=C(/C=C/c1ccc(O)cc1)c1c(O)cc(O)cc1O
Right side:
- (2S)-naringenin [(S)-naringenin]: CHEBI:17846; formula C15H12O5, charge 0; SMILES O=C1C[C@@H](c2ccc(O)cc2)Oc2cc(O)cc(O)c21
Reaction SMILES (left to right): O=C(/C=C/C1=CC=C(O)C=C1)C1=C(O)C=C(O)C=C1O>>O=C1C[C@@H](C2=CC=C(O)C=C2)OC2=CC(O)=CC(O)=C12
Status: approved, chemically balanced.
Cross-references: MetaCyc APIGNAR-RXN; KEGG R02446
Comment: This reaction can occur spontaneously. [PMID:11698411]
Specific form of: a (E)-2'-hydroxy-chalcone = a flavanone (RHEA:80007)

Literature: PMID:11698411, PMID:38474023, PMID:10966651, PMID:11955065
